EC 1.14.13.229: tert-butanol monooxygenase

Reaction catalysed:
- tert-butanol + NADPH + O2 + H(+) = 2-methylpropane-1,2-diol + NADP(+) + H2O
Other names: tert-butyl alcohol monooxygenase
Comments:
- Characterized from the bacterium Aquincola tertiaricarbonis.
- It can also act, with lower efficiency, on propan-2-ol, converting it to propane-1,2-diol.
- Depending on the substrate, the enzyme also catalyzes EC 1.14.19.48.
Class: Oxidoreductases (EC 1.-.-.-) > Acting on paired donors, with incorporation or reduction of molecular oxygen. The oxygen incorporated need not be derived from O2 (EC 1.14.-.-) > With NADH or NADPH as one donor, and incorporation of one atom of oxygen (EC 1.14.13.-)
Rhea reactions: tert-butanol + NADPH + O2 + H(+) = 2-methylpropane-1,2-diol + NADP(+) + H2O (RHEA:50012)
Cofactors recorded on its proteins: [2Fe-2S] cluster (1)

Swiss-Prot proteins (1 in 1 organisms):
- Aquincola tertiaricarbonis: mdpJ (G8FRC5)
